A compound

[Properties]
* Formula: C7H15Cl2N2O4P
* Exact mass: 292.0146
* Mol weight: 293.08

[Reactions]
* Aldophosphamide + NAD+ + H2O <=> this compound + NADH + H+ (R08282, EC 1.2.1.5)
* Aldophosphamide + NADP+ + H2O <=> this compound + NADPH + H+ (R08283, EC 1.2.1.5)
* this compound <=> Nornitrogen mustard (R08284)

[Pathways]
* Drug metabolism - cytochrome P450 (map00982)

Name of this compound: Carboxyphosphamide
KEGG compound C07646
Also called: Carboxycyclophosphamide

[Cross-references]
* CAS: 22788-18-7
* PubChem: 9848
* ChEBI: 3410
* J-GLOBAL: J16.758D
